Pathway figure: Cytokine-cytokine receptor interaction of secreted cytokines
Paper: HMGB1 promotes the secretion of multiple cytokines and potentiates the osteogenic differentiation of mesenchymal stem cells through the Ras/MAPK signaling pathway. Lin Feng, et al. Exp Ther Med. 2016 Dec;12(6):3941-3947. PMC5228376, F3
Candidate Homo sapiens genes, from OCR of the figure and alias matching: CCL4, CCL3, CCL13, CCL7, VEGFB, FLT1, CCR1, VEGFA, CCL14, KDR, CCL16, FLT4, CCL23, HGF, CCL15, CCR3, EGFR, EGF, CCL8, CSF1R, CSF1, CCL11, CCL24, KITLG, KIT, CCL26, FLT3LG, FLT3
Candidate Mus musculus genes, from OCR of the figure and alias matching: Pdgfc, Pdgfra, Ccl4, Ccl3, Pdgfa, Pdgfb, Pdgfd, Ccl7, Vegfb, Flt1, Ccr1, Vegfa, Kdr, Flt4, Hgf, Ccr3, Egfr, Egf, Ccl8, Csf1r, Csf1, Ccl11, Ccl24, Kit, Ccl26, Flt3

Caption: Cytokine-cytokine receptor interaction of secreted cytokines. CCL5, CCL26, VEGFA and CSF1 of the 10 differentially secreted cytokines involved cellular movement and cell proliferation processes were presented in their cytokine-cytokine receptor interaction pathway (CCR5, CCR1, CCR3, FLT1, KDR, EGFR and CSF1R) according to the cytokine-cytokine receptor interaction pathway (0460hsa) in Kyoto Encyclopedia of Genes and Genomes database. Red denotes an increase.
